# TSLP
Organism: Homo sapiens
Identifier: Q969D9
Protein name: Thymic stromal lymphopoietin

Regulation collected from pathway and interaction resources:
- Signalling regulators without a cited paper, each activates TSLP: CD40LG, IL4 [Wang]
- Signalling regulators without a cited paper, each inhibits TSLP: TNFSF4 [Wang]
- NFKB1 complex induces transcription of TSLP [ExTRI, TRRUST; PMID 17213320, 18832669, 21148792, 22270071, 23310954]
- NFKB1+NFKB2 complex induces transcription of TSLP [ExTRI, TRRUST; PMID 17213320, 18832669, 21148792, 22270071, 23310954]
- NFKB1+REL complex induces transcription of TSLP [ExTRI, TRRUST; PMID 17213320, 18832669, 21148792, 22270071, 23310954]
- NFKB1+RELA complex induces transcription of TSLP [ExTRI, TRRUST; PMID 17213320, 18832669, 21148792, 22270071, 23310954]
- NFKB1+RELB complex induces transcription of TSLP [ExTRI, TRRUST; PMID 17213320, 18832669, 21148792, 22270071, 23310954]
- NFKB2 complex induces transcription of TSLP [ExTRI, TRRUST; PMID 17213320, 18832669, 21148792, 22270071, 23310954]
- NFKB2+REL complex induces transcription of TSLP [ExTRI, TRRUST; PMID 17213320, 18832669, 21148792, 22270071, 23310954]
- NFKB2+RELA complex induces transcription of TSLP [ExTRI, TRRUST; PMID 17213320, 18832669, 21148792, 22270071, 23310954]
- NFKB2+RELB complex induces transcription of TSLP [ExTRI, TRRUST; PMID 17213320, 18832669, 21148792, 22270071, 23310954]
- REL complex induces transcription of TSLP [ExTRI, TRRUST; PMID 17213320, 18832669, 21148792, 22270071, 23310954]
- RELA complex induces transcription of TSLP [ExTRI, TRRUST; PMID 17213320, 18832669, 21148792, 22270071, 23310954]
- RELA+RELB complex induces transcription of TSLP [ExTRI, TRRUST; PMID 17213320, 18832669, 21148792, 22270071, 23310954]
- RELB complex induces transcription of TSLP [ExTRI, TRRUST; PMID 17213320, 18832669, 21148792, 22270071, 23310954]
- REL+RELA complex induces transcription of TSLP [ExTRI, TRRUST; PMID 17213320, 18832669, 21148792, 22270071, 23310954]
- REL+RELB complex induces transcription of TSLP [ExTRI, TRRUST; PMID 17213320, 18832669, 21148792, 22270071, 23310954]
- FOSB+JUN complex induces transcription of TSLP [ExTRI, NTNU.Curated; PMID 20656951, 21148792]
- FOSB+JUNB complex induces transcription of TSLP [ExTRI, NTNU.Curated; PMID 20656951, 21148792]
- FOSB+JUND complex induces transcription of TSLP [ExTRI, NTNU.Curated; PMID 20656951, 21148792]
- FOSL1+JUN complex induces transcription of TSLP [ExTRI, NTNU.Curated; PMID 20656951, 21148792]
- FOSL1+JUNB complex induces transcription of TSLP [ExTRI, NTNU.Curated; PMID 20656951, 21148792]
- FOSL1+JUND complex induces transcription of TSLP [ExTRI, NTNU.Curated; PMID 20656951, 21148792]
- FOSL2+JUN complex induces transcription of TSLP [ExTRI, NTNU.Curated; PMID 20656951, 21148792]
- FOSL2+JUNB complex induces transcription of TSLP [ExTRI, NTNU.Curated; PMID 20656951, 21148792]
- FOSL2+JUND complex induces transcription of TSLP [ExTRI, NTNU.Curated; PMID 20656951, 21148792]
- FOS+JUN complex induces transcription of TSLP [ExTRI, NTNU.Curated; PMID 20656951, 21148792]
- FOS+JUNB complex induces transcription of TSLP [ExTRI, NTNU.Curated; PMID 20656951, 21148792]
- FOS+JUND complex induces transcription of TSLP [ExTRI, NTNU.Curated; PMID 20656951, 21148792]
- JUN complex induces transcription of TSLP [ExTRI, NTNU.Curated; PMID 20656951, 21148792]
- JUN (Transcription factor Jun) induces transcription of TSLP [NTNU.Curated; PMID 20656951, 21148792]
- JUNB complex induces transcription of TSLP [ExTRI, NTNU.Curated; PMID 20656951, 21148792]
- JUNB+JUND complex induces transcription of TSLP [ExTRI, NTNU.Curated; PMID 20656951, 21148792]
- JUND complex induces transcription of TSLP [ExTRI, NTNU.Curated; PMID 20656951, 21148792]
- JUN+JUNB complex induces transcription of TSLP [ExTRI, NTNU.Curated; PMID 20656951, 21148792]
- JUN+JUND complex induces transcription of TSLP [ExTRI, NTNU.Curated; PMID 20656951, 21148792]
- BCL11B (B-cell lymphoma/leukemia 11B) induces transcription of TSLP [ExTRI, NTNU.Curated; PMID 23284675]
- NFKB1 (Nuclear factor NF-kappa-B p105 subunit) induces transcription of TSLP [TRRUST, DoRothEA confidence D; PMID 22270071]
- RELA (Transcription factor p65) induces transcription of TSLP [TRRUST, DoRothEA confidence D; PMID 22270071]
- Binding partners, no direction known: APP [HINT, InnateDB; PMID 21244100, 21832049]; IKBKG [InnateDB, Lit-BM-17; PMID 20098747]

Intercellular roles and location: extracellular, intracellular, ligand, secreted, transmembrane
NetPath pathways: Thymic stromal lymphopoietin (TSLP)
SignaLink pathways: JAK/STAT